Sntb2 (MGI:MGI:101771)
Organism: Mus musculus
Type: Gene Ontology causal activity model

Annotated activities:
- Sntb2 has protein binding; input Kcnj10 [physical interaction: PMID 15310750]
Other statements:
- Sntb2 (located in synapse) [direct assay: PMID 10995443]
- Sntb2 (part of protein-containing complex) [sequence orthology: PMID 18468998]